MYOCD (myocardin)
Signalling relations curated in SPIKE. Organism: Homo sapiens.

Member of: Myo (family); FOXO4-MYOCD-SRF (complex)
Interacts with: FOXO4 [PMID 16054032]; SRF (Y2H) [PMID 17145710]